Regulator: hsa-miR-106a
Type: non-coding RNA
Organism: Homo sapiens
Identifier: URS0000D5C047_9606

Targets:
- hsa-miR-106a (non-coding RNA) destabilizes ATG16L1 by post transcriptional regulation. PMID 33505399